PDHA2 (Homo sapiens): relations recorded in Comparative Toxicogenomics Database
This database curates links between chemicals and genes. Its gene-to-gene pairs are inferred by rule, often only because both genes are linked to the same chemical, so the cited papers may not show a direct effect.

PDHA2 is affected by CGP 52608 [PMID 28238834]; benzo[a]pyrene [PMID 27901495]; bis(2-chloroethyl) sulfide [PMID 19845377]; permethrin [PMID 37047231]; sodium arsenite [PMID 28589171].
PDHA2 is in a complex with RORA.